MNXR120657: 3-sulfolactaldehyde dehydrogenase

Reaction: NAD(P) + (2S)-3-sulfolactaldehyde + H2O = NAD(P)H + (2S)-3-sulfolactate
Not balanced or not checked.
EC numbers: 1.2.1.97 (3-sulfolactaldehyde dehydrogenase)

The same reaction in each source database:
- MetaCyc RXN-17101: (2S)-3-sulfolactaldehyde + H2O + NAD(P)+ => (2S)-3-sulfolactate + NAD(P)H + 2 H+
- ModelSEED rxn41653: H2O + NAD-P-OR-NOP + (2S)-2-hydroxy-3-oxopropane 1-sulfonate = 2 H+ + (S)-3-Sulfolactate + NADH-P-OR-NOP
